Protoheme biosynthesis in Francisella tularensis subsp. tularensis (strain FSC 198)

Class: Porphyrin-containing compound metabolism

Sub-pathway: protoheme from protoporphyrin-IX
Step 1 of 1: Ferrochelatase, gene hemH (FTF1138), UniProt Q14H85, EC 4.98.1.1
  heme b + 2 H(+) = protoporphyrin IX + Fe(2+) [RHEA:22584]
  Location: Cytoplasm
  Function: Catalyzes the ferrous insertion into protoporphyrin IX.
  Evidence for the pathway: by sequence model
